Liu2019 - Clostridium ljungdahlii metabolism model (BioModels MODEL2204200003): Exchange and demand reactions
Organism: Clostridium ljungdahlii
97 reactions.

Boundary reactions, cytosol, leaves the system: (2R,4S)-2-methyl-2,3,3,4-tetrahydroxytetrahydrofuran; Succinate.
Boundary reactions, extracellular space, leaves the system: Acetate; D-Alanine; D-Alanyl-D-alanine; Allantoin; L-Arabinose; alpha-L-Arabinan (3 subunits); L-Arginine; L-Asparagine; L-Aspartate; (R,R)-2,3-Butanediol; butanol; Butyrate (n-C4:0); L-Citrulline; Carbon monoxide; Cytosine; L-Cysteine; Ethanol; Formate; D-Fructose; D-Galactose; D-Galactonate; D-Galacturonate; D-Glucose; D-Gluconate; D-Glucuronate; L-Glutamine; L-Glutamate; Glycine; Glycine betaine; Glycerol; L-Histidine; L-Isoleucine; D-Lactate; L-Lactate; L-Leucine; L-Lysine; Maltose; Maltohexaose; Maltotriose; D-Mannose; L-Methionine; two linked disacharide tetrapeptide and tripeptide murein units (uncrosslinked, middle of chain); two linked disacharide tetrapeptide murein units (uncrosslinked, middle of chain); two disacharide linked murein units, tetrapeptide corsslinked tetrapeptide (A2pm->D-ala) (middle of chain); three disacharide linked murein units (tetrapeptide crosslinked tetrapeptide (A2pm->D-ala) & tetrapeptide corsslinked tetrapeptide (A2pm->D-ala)) (middle of chain); two linked disacharide pentapeptide and tripeptide murein units (uncrosslinked, middle of chain); two linked disacharide pentapeptide and tetrapeptide murein units (uncrosslinked, middle of chain); two linked disacharide pentapeptide murein units (uncrosslinked, middle of chain); three linked disacharide pentapeptide murein units (uncrosslinked, middle of chain); two disacharide linked murein units, pentapeptide corsslinked tripeptide (A2pm->A2pm) (middle of chain); two disacharide linked murein units, pentapeptide crosslinked tetrapeptide (A2pm->D-ala) (middle of chain); three disacharide linked murein units (pentapeptide crosslinked tetrapeptide (A2pm->D-ala) tetrapeptide corsslinked tetrapeptide (A2pm->D-ala)) (middle of chain); Nitrite; Nitrate; L-Proline; Putrescine; Pyridoxine; Pyruvate; D-Ribose; L-Rhamnose; D-Serine; L-Serine; Spermidine; Taurine; L-Tryptophan; Undecaprenyl-diphospho-N-acetylmuramoyl-(N-acetylglucosamine)-L-ala-D-glu-meso-2,6-diaminopimeloyl-D-ala-D-ala; Undecaprenyl diphosphate; Undecaprenyl phosphate; Uracil; L-Valine; Xanthine; D-Xylose.
Boundary reactions, extracellular space, both ways: Biotin; Calcium; Chloride; CO2; Co2+; Cu2+; Fe2+; Folate; H+; H2; H2O; potassium; magnesium; Mn2+; Molybdate; Sodium; Ammonium; nickel; Phosphate; Riboflavin; Sulfate; Thiamin; Zinc.